N-myristoyl-lysine-in-protein (cpd36391) in ModelSEED biochemistry

formula C20H39N2O2R2, charge 1; SMILES *[NH2+][C@@H](CCCCNC(=O)CCCCCCCCCCCCC)C(*)=O

Synonyms: N(6)-myristoyl-L-lysine residue; N(6)-tetradecanoyl-L-lysine residue; a [protein]-N-myristoyl-L-lysine

MetaCyc N-myristoyl-lysine-in-protein; ChEBI 141129

Formed in:
- Myristoyl-CoA + BCCP-monomers <=> CoA + H+ + N-myristoyl-lysine-in-protein (rxn43365, EC 2.3.1.M50)
- Myristoyl-CoA + Protein-L-lysine <=> CoA + H+ + N-myristoyl-lysine-in-protein (rxn57078)